EC 1.1.3.6: cholesterol oxidase (BRENDA) (part 7 of 11)
Reaction: cholesterol + O2 = cholest-5-en-3-one + H2O2

Specific activity (continued):
- 15.5 µmol/min/mg (purified His-tagged enzyme, pH 6.75, 35°C); Chryseobacterium gleum [Reiss 2014]
- 16 µmol/min/mg (non-tagged recombinant enzyme expressed in Escherichia coli, pH 7.2, 37°C); Brevibacterium sp. [Xin 2011]
- 16.08 µmol/min/mg (pH 7.0, 37°C); Streptomyces aegyptia [El-Naggar 2017]
- 16.9 µmol/min/mg; Burkholderia cepacia [Doukyu 2001]
- 17 µmol/min/mg; Brevibacterium sterolicum [Uwajima 1973]
- 17.2 µmol/min/mg (purified recombinant His-tagged isozyme ChoM2, pH 7.5, 40°C); Mycolicibacterium neoaurum [Shao 2015]
- 17.5 µmol/min/mg (native enzyme from Brevibacterium sp., pH 7.2, 37°C); Brevibacterium sp. [Xin 2011]
- 19.7 µmol/min/mg; Streptomyces violascens [Tomioka 1976]
- 2.42 µmol/min/mg (inducible enzyme); Pimelobacter simplex [Liu 1988]
- 2.7 µmol/min/mg (purified recombinant wild-type enzyme, oxidase activity, pH 7.0, 22°C); Streptomyces sp. [Kojima 2013]
- 20 µmol/min/mg (purified enzyme, pH 7.2, 50°C); Streptomyces parvus [Praveen 2011]
- 20.81 µmol/min/mg (purified enzyme, pH 7.0, 37°C); Bordetella sp. [Lin 2010]
- 21.8 µmol/min/mg (purified enzyme, pH 7.0, 37°C); Streptomyces sp. [Niwas 2013]
- 26.7 µmol/min/mg (S103T/V145A/V121A/R135H quadruple mutant); Streptomyces sp. [Nishiya 1997]
- 27.9 µmol/min/mg; Pseudomonas sp. [Lee 1989]
- 3.65 µmol/min/mg (constitutive enzyme); Pimelobacter simplex [Liu 1988]
- 35.64 µmol/min/mg (purified enzyme, pH 8.0, 37°C); Rhodococcus sp. [Kasabe 2015]
- 39.6 µmol/min/mg; gamma proteobacterium Y-134 [Isobe 2003b]
- 39.9 µmol/min/mg (S103T/V145A double mutant); Streptomyces sp. [Nishiya 1997]
- 4 µmol/min/mg (C-terminally His-tagged recombinant enzyme expressed in Escherichia coli, pH 7.2, 37°C); Brevibacterium sp. [Xin 2011]
- 47.8 µmol/min/mg (S103T/V145A/V121A triple mutant); Streptomyces sp. [Nishiya 1997]
- 55.2 µmol/min/mg (cholesterol oxidase II); Brevibacterium sterolicum [Fujishiro 2002]
- 63.5 µmol/min/mg (V145E mutant, 37°C, pH 7.0); Streptomyces sp. [Nishiya 1997]
- 67.7 µmol/min/mg (wild type); Streptomyces sp. [Nishiya 1997]
- 68.9 µmol/min/mg (R135H mutant, 37°C, pH 7.0); Streptomyces sp. [Nishiya 1997]
- 7.6 µmol/min/mg (enzyme CO1); Bacillus sp. (in: Bacteria) [Rhee 2002]
- 72 µmol/min/mg (V121A mutant, 37°C, pH 7.0); Streptomyces sp. [Nishiya 1997]
- 8 µmol/min/mg (enzyme CO2); Bacillus sp. (in: Bacteria) [Rhee 2002]
- 86.6 µmol/min/mg (S103T mutant, 37°C, pH 7.0); Streptomyces sp. [Nishiya 1997]

Function:
- a extracellular halo tolerant, detergent and organic solvent stable alkaline cholesterol oxidase. The enzyme is stable in presence of chemical reagents (NaN3, EDTA), detergents (Tween-80, Tween-20, Triton X-100, sodium cholate) and various organic solvents (isopropanol, ethanol, benzene, chloroform, methanol, toluene, ethyl acetate, butanol and dimethylsulfoxide); Rhodococcus sp. [Kasabe 2015]
- key amino acid residues involved in substrate oxidation are His470 and Asn513 in ChoM1; Mycolicibacterium neoaurum [Shao 2015]
- key amino acid residues involved in substrate oxidation are His479 and Asn517 in ChoM1; Mycolicibacterium neoaurum [Shao 2015]
- the structure of the dithionite-reduced enzyme reveals a sulfite molecule covalently bound to the FAD cofactor. The isoalloxazine ring system displays a bent structure relative to that of the oxidized enzyme, and alternate conformations of a triad of aromatic residues near to the cofactor are evident. The strutcure of anaerobically trapped reduced enzyme structure in the presence of 2-propanol does not show a similar bending of the flavin ring system, but does show alternate conformations of the aromatic triad. The hydride transfer generates a tetrahedral geometry about the flavin N5 atom; Streptomyces sp. SA-COO [Golden 2014]
- drug target (cholesterol oxidase can alter the structure of the cell membrane in pathogenic bacteria and is thus a potential antimicrobial drug target); Streptomyces sp. SA-COO [Gadbery 2018]
- evolution (CgChoA belongs to the non-covalent FAD-dependent enzymes belonging to the class I family); Chryseobacterium gleum [Reiss 2014]
- evolution (the type I CO from Streptomyces sp. SA-COO is a member of the glucosemethanolcholine (GMC) oxidoreductase family and contains a single molecule of flavin adenine dinucleotide (FAD) noncovalently but tightly bound to the protein); Streptomyces sp. SA-COO [Golden 2014]
- malfunction (intracellular replication of an Mycobacterium tuberculosis mutant lacking a functional choD gene (DELTAchoD) is less efficient in macrophages than that of the wild-type strain. In contrast to wild-type tb, the DELTA strain inducesnitric oxide production in macrophages, an action that depends on the TLR2, but not the CR3, signaling pathway. Both wild-type and mutant strains inhibit the production of reactive oxygen species, but the DELTAchoD strain does so to a significantly lesser extent. Blocking TLR2-mediated signaling abolishes the inhibitory effect of wild-type Mycobacterium tuberculosis on reactive oxygen species production by macrophages. The mutant DELTAchoD strain, does not decrease phorbol myristate acetate-induced phosphorylation of extracellular signal-regulated kinases 1 and 2 (ERK1/2) ib contrast to the wild-type. The production of interleukin 10 by macrophages is significantly lower in DELTAchoD-infected macrophages than in wild-type Mtb-infected macrophages); Mycobacterium tuberculosis [Klink 2013]
- malfunction (the deletion mutant of choM1 completely lose the ability to form colonies on the cholesterol agar, the catabolism of sterols is greatly blocked, phenotype, overview); Mycolicibacterium neoaurum [Yao 2013]
- malfunction (the disruption of the choG gene does not alter the ability of strain CECT3014 cells to grow on cholesterol, but it abolishes the production of extracellular cholesterol oxidase); Rhodococcus sp. [Fernandez de Las Heras 2011]
- metabolism (PimE is a key enzyme in the biosynthesis of the polyene macrolide pimaricin); Streptomyces natalensis [Doukyu 2009]
- metabolism (cholesterol oxidase ChoM1 is involved in the oxidation of sterols to sterones, a rate-limiting step in the catabolic pathway of sterols in Mycobacterium neoaurum. The bacterium exhibits definite preference for steroidal substrates possessing the 3-keto-4-ene moiety rather than the 3beta-ol-5-ene moiety); Mycolicibacterium neoaurum [Yao 2013]
- metabolism (cholesterol oxidase ChoM2 is involved in the oxidation of sterols to sterones, a rate-limiting step in the catabolic pathway of sterols in Mycobacterium neoaurum); Mycolicibacterium neoaurum [Yao 2013]
- metabolism (the enzyme catalyzes the first step in the biodegradation of cholesterol); Chromobacterium sp. DS-1 [Chernov 2017]
- metabolism (the enzyme that is involved but is dispensable in the process of cholesterol degradation by Mycobacterium tuberculosis); Mycobacterium tuberculosis [Szulc-Kielbik 2020]
- physiological function (ChoD plays a significant role in the pathogenesis of Mycobacterium tuberculosis); Mycobacterium tuberculosis [Doukyu 2009]
- physiological function (cholesterol oxidase (ChoD) is a virulence factor that enables Mycobacterium tuberculosis to disturb the TLR2-related signalling pathway in macrophages and modulate their response); Mycobacterium tuberculosis [Szulc-Kielbik 2019]
- physiological function (cholesterol oxidase ChoD is capable of modifying the bactericidal and pro-inflammatory activity of human macrophages. and is indispensable in the pathogenesis of Mycobacterium tuberculosis. The enzyme is enzyme capable of converting cholesterol to its 3-keto-4-ene derivative, cholestenone. The wild-type strain inhibits the production of reactive oxygen species. Wild-type Mycobacterium tuberculosis, but not the DELTAchoD strain, decreases phorbol myristate acetate-induced phosphorylation of extracellular signal-regulated kinases 1 and 2 (ERK1/2), which are involved in both TLR2-and CR3-mediated signaling pathways); Mycobacterium tuberculosis [Klink 2013]
- physiological function (cholesterol oxidase from Bordetella species promotes irreversible cell apoptosis in lung adenocarcinoma by cholesterol oxidation in vitro and in vivo. COD-B treatment results in JNK and p38 phosphorylation, downregulation of Bcl-2, upregulation of Bax, activated caspase-3 and cytochrome C release, which likely responds to freshly produced hydrogen peroxide that accompanies cholesterol oxidation. COD-B leads to irreversible cell apoptosis by decreasing cholesterol content and increasing reactive oxygen species level. Cholesterol oxidase (COD) is a flavoprotein that catalyzes the oxidation of cholesterol to 4-cholesten-3-one with the reduction of oxygen to hydrogen peroxide. COD can convert membrane cholesterol to 4-cholesten-3-one and can inhibit the formation of lipid rafts. Different from other cholesterol-depleting agents, COD disrupts lipid rafts by displacing cholesterol with 4-cholesten-3-one. COD-B catalyzes the oxidation of membrane cholesterol in lung adenocarcinoma cell. When cells are pretreated with catalase before adding COD-B and cholesterol, the phosphorylation of Akt and ERK1/2 remaines attenuated compared with the group without catalase treatment. Catalase pretreatment also partially blocks the activation of caspase-3, effect of catalase on the COD-B-induced signaling response, overview. COD-B induces the reversible translocation of caveolin-1, which is involved in trafficking membrane cholesterol, in a cholesterol-reversable manner); Bordetella sp. [Liu 2014]
- physiological function (the conversion of sterols from 3beta-ol-5-ene moiety to 3-keto-4-ene moiety, i.e. the transformation of sterols to sterones, is a rate-limiting step in the catabolic pathway of sterols in Mycobacterium neoaurum. The conversion of 3beta-ol-5-ene moiety to 3-keto-4-ene moiety of sterols is indispensible for the catabolism of sterols in strain ATCC25795); Mycolicibacterium neoaurum [Yao 2013]
- physiological function (the enzyme (ChoD) is a virulence factor of Mycobacterium tuberculosis, and it strongly modulates the function of human macrophages in vitro, allowing the intracellular survival of bacteria. It is an active protein, which is able to induce the immune response both in vivo and in vitro); Mycobacterium tuberculosis [Szulc-Kielbik 2020]

Localisation:
- cell envelope; Mycolicibacterium neoaurum [Yao 2013]
- cell envelope (ChoM1 is mainly associated with the cell envelope); Mycolicibacterium neoaurum [Yao 2013]
- cell-bound (produces both cell-linked and extracellular enzyme in high amount); Rhodococcus erythropolis [Sojo 2002]
- extracellular; Bacillus sp. (in: Bacteria), Pleurotus ostreatus, Chromobacterium sp. DS-1, Streptomyces natalensis, Arthrobacter sp., Streptomyces sp., Rhodococcus equi, Schizophyllum commune, Brevibacterium sterolicum, Pseudomonas spp., Streptomyces violascens, Streptoverticillum cholesterolicum, Rhodococcus sp., Streptomyces parvus, Mycolicibacterium neoaurum, Bordetella sp., Bacillus subtilis, Enterococcus hirae, Pseudomonas aeruginosa, Streptomyces sp. NCIM 5500, Mycobacterium tuberculosis, Serratia marcescens, Bacillus pumilus, Streptomyces aegyptia, Castellaniella sp., Streptomyces rimosus [Rhee 2002, Mahmoud 2007, Doukyu 2008, Mendes 2007, Aparicio 2008, Pollegioni 2009, Fernandez de Las Heras 2011, Praveen 2011, Yao 2013, Lin 2010, Niwas 2013, Kumari 2016, Yehia 2015, Niwas 2014, Doukyu 2015, Pathak 2015, Klink 2013, Kasabe 2015, Wali 2019, El-Naggar 2017, Devi 2020, Srivastava 2018]
- extracellular (ChooM2 is mainly extracellular and soluble); Mycolicibacterium neoaurum [Yao 2013]
- extracellular (mainly); Mycolicibacterium neoaurum [Shao 2015]
- extracellular (produces both cell-linked and extracellular enzyme in high amount); Rhodococcus erythropolis [Sojo 2002]
- extracellular (the enzyme is secreted); Rhodococcus sp. [Kaur 2015]
- intracellular; Rhodococcus rhodochrous, Rhodococcus erythropolis, Arthrobacter sp., Mycobacterium sp., Nocardia rhodochrous, Nocardia erythropolis, Rhodococcus equi, Mycolicibacterium neoaurum [Aparicio 2008, Pollegioni 2009, Shao 2015]
- intracellular (the lack of a signal peptide indicated the intracellular localization of the enzyme in the native host); Chryseobacterium gleum [Reiss 2014]
- membrane; Arthrobacter sp., Mycobacterium sp., Nocardia rhodochrous, Nocardia erythropolis, Rhodococcus equi [Pollegioni 2009]
- membrane (membrane-bound, not secreted); Streptomyces sp. AKHSS [Alapati 2020]

Source tissue:
- Streptomyces parvus shows markedly high cho activity in culture broth; Streptomyces parvus [Praveen 2011]
- effect of carbon and nitrogen sources on COD production, highest activity on lactose and sucrose and on yeast extract, respectively, overview; Streptomyces sp. [Niwas 2013]
- enzyme production reaches its maximum by incubation at 30°C for 12 d; gamma proteobacterium Y-134 [Isobe 2003a]
- optimization of cell growth and cholesterol oxidase production by using Streptomyces sp. strain NCIM 5500 using artificial neural networks (ANNs), complex mathematical models that successfully mimic biological neural networks, modeling, development and optomizationof a regression model, overview; Streptomyces sp. NCIM 5500 [Pathak 2015]
- optimization of conditions for cholesterol oxidase production by the microorganism isolated from urban compost and dairy soil samples, optimal conditions for production of enzyme CHO from Rhodococcus sp. strain COP2 are pH 7.5 and 35°C, effect of inorganic and organic nitrogen sources on enzyme production, overview; Rhodococcus sp. [Kaur 2015]
- cell culture; Brevibacterium sterolicum, Streptomyces violascens, Pimelobacter simplex [Uwajima 1974, Tomioka 1976, Liu 1988]
- cell culture (production of cholesterol oxidase under batch conditions through Ca-alginate immobilized cells of Streptomyces sp., optimization of immobilization method and production conditions, overview. The enzyme production with immobilized cells is higher in comparison to free cells under optimized conditions. Production medium inoculated with 2% v/v or 8.8 mg dry cell weight seed culture and incubated at 200 rpm and 30°C for 96 h gves maximum COD enzyme production after 96 h whereas the immobilized culture gives maximum production at 37°C and 300 rpm after 72 h of incubation. The immobilized cells can be used for three consecutive fermentation cycles for COD production in higher quantities as compared with free cells); Streptomyces sp. [Niwas 2014]
- commercial preparation; Nocardia erythropolis, Brevibacterium sterolicum [Bru 1989, Basu 2006]
- culture condition (the strain reaches its maximal utilization of cholesterol as the only C source for production of extracellular cholesterol oxidase); Pleurotus ostreatus [Mahmoud 2007]
- culture medium; Streptomyces natalensis, Arthrobacter sp., Streptomyces sp., Rhodococcus equi, Schizophyllum commune, Brevibacterium sterolicum [Mendes 2007, Aparicio 2008]
- culture supernatant; Chromobacterium sp. DS-1 [Doukyu 2008]

Post-translational modification:
- 3 enzyme forms differ chiefly in the presence or absence of hydrophobic anchor region connected by a trypsin-sensitive region, no phospholipids are extracted with the enzyme; Nocardia rhodochrous [Cheetham 1982]

Variants:
- development and evaluation of a cholesterol biosensor based on immobilized cholesterol esterase and cholesterol oxidase on oxygen electrode for the determination of total cholesterol in food samples; Brevibacterium sterolicum [Basu 2006]
- development of a strategy to overcome the rate-limiting step catalzed by the enzyme by augmenting the activity of cholesterol oxidases in Mycobacterium neoaurum strains to enhance their transformation productivity of sterols to valuable steroids, overview; Mycolicibacterium neoaurum [Yao 2013]
- engineered ChOx to improve activity and alter specificity; Rhodococcus equi, Streptomyces violascens, Streptoverticillum cholesterolicum [Pollegioni 2009]
- site-directed mutagenesis on oxygen-binding residues, which are observed in the high-resolution crystal structure, in order to elucidate the amino acid residues responsible for the oxidase activity, overview. Engineering of the enzyme for electrochemical monitoring of cholesterol; Streptomyces sp. [Kojima 2013]
- A184C/A301C/T394C (kcat/KM is comparable to wild-type value); Streptomyces sp. SA-COO [Gadbery 2018]
- A184C/T239C/A407C/A465C (kcat/KM is 1.1fold lower than wild-type value); Streptomyces sp. SA-COO [Gadbery 2018]
- A32C/S129C/T371C/A423C (kcat/KM is 2.55fold lower than wild-type value); Streptomyces sp. SA-COO [Gadbery 2018]
- A32C/T168C/S312C/A465C (kcat/KM is 2.1fold lower than wild-type value); Streptomyces sp. SA-COO [Gadbery 2018]
- E311D (mutations of Glu311 cause a switch in the basic kinetic mechanism of the reaction of reduced cholesterol oxidase with dioxygen: wild-type cholesterol oxidase shows a saturation behavior with increasing oxygen concentration, while for Glu311 mutants a linear dependence is found that is assumed to reflect a simple second order process); Brevibacterium sterolicum [Piubelli 2008]
- E311L (mutations of Glu311 cause a switch in the basic kinetic mechanism of the reaction of reduced cholesterol oxidase with dioxygen: wild-type cholesterol oxidase shows a saturation behavior with increasing oxygen concentration, while for Glu311 mutants a linear dependence is found that is assumed to reflect a simple second order process); Brevibacterium sterolicum [Piubelli 2008]
- E311Q (mutations of Glu311 cause a switch in the basic kinetic mechanism of the reaction of reduced cholesterol oxidase with dioxygen: wild-type cholesterol oxidase shows a saturation behavior with increasing oxygen concentration, while for Glu311 mutants a linear dependence is found that is assumed to reflect a simple second order process); Brevibacterium sterolicum [Piubelli 2008]
- E361A (site-directed mutagenesis, the mutant shows no dehydrogenase activity); Streptomyces sp. [Kojima 2013]
- E361Q (H447Q mutant shows wild-type activity in isomerization, kcat for oxidation reaction is reduced 120fold, Km increases 2fold compared to wild-type, E361Q mutant has no isomerization activity, kcat is 30fold slower than for wild-type, Glu361 may therefore act as general base in oxidation reaction); Streptomyces sp. [Kimberley Yue 1999]
- E361Q (turnover number for cholesterol is decreased 31.4fold compared to wild-type enzyme, 1.8fold increase in Km-value for cholesterol compared to wild-type enzyme); Streptomyces sp. [Yin 2002]
- F359A (site-directed mutagenesis, the dehydrogenase/oxidase ratio is 12fold increased compared with the ratio for the wild-type enzyme); Streptomyces sp. [Kojima 2013]
- F359W (kcat for the F359W mutant-catalyzed reaction decreases 13fold relative to that of the wild-type-catalyzed reaction. Transfer of hydride from the sterol to the flavin prosthetic group is no longer rate-limiting for the mutant enzyme. Kinetic cooperativity with respect to molecular oxygen is observed with the tunnel mutant, but not with the wild-type enzyme. In the atomic-resolution structure of F359W, the indole ring of the tryptophan completely fills the tunnel and is observed in only a single conformation. The size of the indole is proposed to limit conformational rearrangement of residue 359 that leads to tunnel opening in the wild-type enzyme); Streptomyces sp. [Chen 2008]
- F444A (site-directed mutagenesis, the dehydrogenase/oxidase ratio is 4fold increased compared with the ratio for the wild-type enzyme); Streptomyces sp. [Kojima 2013]
- F70A (improved activities toward cholestane skeleton substrates. Improved activity toward beta-sitosterol, dehydroepiandrosterone, pregnenolone and stigmasterol); Pimelobacter simplex [Qin 2017b]
- F70L (the mutant enzyme shows almost the same level of activity as the wild-type enzyme); Pimelobacter simplex [Qin 2017b]
- F70V (mutation increases the binding free energy between the mutant enzyme (PsChO) and cholesterol and might cause the movement of loops L56-P77, K45-P49 and L350-E354 at active site. Improved activities toward cholestane skeleton substrates. 50% higher activities toward cholesterol when compared with that of the wild-type enzyme); Pimelobacter simplex [Qin 2017b]
- G347N (mutant can not be saturated with oxygen. Transfer of hydride from the sterol to the flavin prosthetic group is no longer rate-limiting for the mutant enzyme. Kinetic cooperativity with respect to molecular oxygen is observed with the tunnel mutant, but not with the wild-type enzyme); Streptomyces sp. [Chen 2008]
- H447E (turnover number for cholesterol is decreased about 2600fold compared to wild-type enzyme); Streptomyces sp. [Yin 2002]
- H447E/E361Q (turnover number for cholesterol is decreased about 31500fold compared to wild-type enzyme. Mutant enzyme is not able to isomerize cholest-5-en-3-one. Mutant enzyme is folded like native enzyme and still associates with model membranes); Streptomyces sp. [Yin 2002]
- H447N (H447Q mutant shows wild-type activity in isomerization, kcat for oxidation reaction is reduced 120fold, Km increases 2fold compared to wild-type, E361Q mutant has no isomerization activity, kcat is 30fold slower than for wild-type, Glu361 may therefore act as general base in oxidation reaction); Streptomyces sp. [Kimberley Yue 1999]
- H447Q (H447Q mutant shows wild-type activity in isomerization, kcat for oxidation reaction is reduced 120fold, Km increases 2fold compared to wild-type, E361Q mutant has no isomerization activity, kcat is 30fold slower than for wild-type, Glu361 may therefore act as general base in oxidation reaction); Streptomyces sp. [Kimberley Yue 1999]
- H447Q (turnover number for cholesterol is decreased 137.5fold compared to wild-type enzyme, Km-value for cholesterol is identical to wild-type value); Streptomyces sp. [Yin 2002]
- H447Q/E361Q (turnover number for cholesterol is decreased 473fold compared to wild-type enzyme, 1.7fold increase in Km-value for cholesterol compared to wild-type enzyme. Mutant enzyme is not able to isomerize cholest-5-en-3-one); Streptomyces sp. [Yin 2002]
- H69A (exchange prevents formation of histidyl-FAD bond); Brevibacterium sterolicum [Motteront 2001]
- H69A (mutation results in a significant decrease in activity, in the midpoint redox potential of the flavin, and in stability with respect to the wild-type enzyme, but does not modify the overall structure of the enzyme); Brevibacterium sterolicum [Caldinelli 2008]
- H69A (site-directed mutagenesis, the mutant does not bind FAD, the mutant is more sensitive to urea and unfolds at lower urea concentrations of 3 M compared to the wild-type enzyme at 5 M, the mutant also has a lower melting temperature); Brevibacterium sterolicum [Caldinelli 2005]
- His447Gln/H447N (mutations cause notable decreases in the catalytic activity); Streptomyces sp. SA-COO [Yu 2017]
- L117P (mutant enzyme without activity); Streptomyces sp. [Toyama 2002]
- L119A (specific activity is similar to that of the wild-type enzyme); Streptomyces sp. [Toyama 2002]
- L119F (specific activity is similar to that of the wild-type enzyme); Streptomyces sp. [Toyama 2002]
- L274C (kcat/KM is 1.13fold lower than wild-type value); Streptomyces sp. SA-COO [Gadbery 2018]
- L80C (kcat/KM is 1.6fold higher than wild-type value); Streptomyces sp. SA-COO [Gadbery 2018]
- M122A (site-directed mutagenesis, the dehydrogenase/oxidase ratio is 26fold increased compared with the ratio for the wild-type enzyme); Streptomyces sp. [Kojima 2013]
- N485A (site-directed mutagenesis, the mutant shows no dehydrogenase activity); Streptomyces sp. [Kojima 2013]
- N485D (mutant can not be saturated with oxygen. Transfer of hydride from the sterol to the flavin prosthetic group is no longer rate-limiting for the mutant enzyme. Kinetic cooperativity with respect to molecular oxygen is observed with the tunnel mutant, but not with the wild-type enzyme); Streptomyces sp. [Chen 2008]

References:
[Cheetham 1982] Cheetham, P.S.J.; Dunnill, P.; Lilly, M.D. The characterization and interconversion of three forms of cholesterol oxidase extracted from Nocardia rhodochrous (1982), Biochem. J., 201, 515-521.
[Uwajima 1974] Uwajima, T.; Yagi, H.; Terado, O. Properties of crystalline 3beta-hydroxysteroid oxidase of Brevibacterium sterolicum (1974), Agric. Biol. Chem., 38, 1149-1156.
[Tomioka 1976] Tomioka, H.; Kagawa, M.; Nakamura, S. Some enzymatic properties of 3beta-hydroxysteroid oxidase produced by Streptomyces violascens (1976), J. Biochem., 79, 903-915.
[Liu 1988] Liu, W.H.; Meng, M.H.; Chen, K.S. Purification and some properties of cholesterol oxidases produced by an inducible and a constitutive mutant of Arthrobacter simplex (1988), Agric. Biol. Chem., 52, 413-418.
[Lee 1989] Lee, S.; Rhee, H.; Tae, W.; Shin, J.; Park, B. Purification and characterization of cholesterol oxidase from Pseudomonas sp. and taxonomic study of the strain (1989), Appl. Microbiol. Biotechnol., 31, 542-546.
[Bru 1989] Bru, R.; Sanchez-Ferrer, A.; Garcia-Carmona, F. Characterization of cholesterol oxidase activity in AOT-isooctane reverse micelles and its dependence on micelle size (1989), Biotechnol. Lett., 11, 237-242.
[Uwajima 1973] Uwajima, T.; Yagi, H.; Nakamura, S.; Terada, O. Isolation and crystallization of extracellular 3beta-hydroxysteroid oxidase of Brevibacterium sterolicum nov. Sp. (1973), Agric. Biol. Chem., 37, 2345-2350.
[Nishiya 1997] Nishiya, Y.; Harada, N.; Teshima, S-i.; Yamahita, M.; Fuji, I.; Hirayama, N.; Murooka, Y. Improvement of thermal stability of Streptomyces cholesterol oxidase by random mutagenesis and a structural interpretation (1997), Protein Eng., 10, 231-235.
[Kimberley Yue 1999] Kimberley Yue, Q.; Kass, I.J.; Sampson, N.S.; Vrielink, A. Crystal structure determination of cholesterol oxidase from Streptomyces and structural characterization of key active site mutants (1999), Biochemistry, 38, 4277-4286.
[Motteront 2001] Motteront, L.; Pilonet, M.S.; Molla, G.; Ghisla, S.; Pollegioni, L. Cholesterol oxidase from Brevibacterium sterolicum (2001), J. Biol. Chem., 276, 18024-18030.
[Doukyu 2001] Doukyu, N.; Aono, R. Cloning, sequence analysis and expression of a gene encoding an organic solvent- and detergent-tolerant cholesterol oxidase of Burkholderia cepacia strain ST-200 (2001), Appl. Microbiol. Biotechnol., 57, 146-152.
[Yin 2002] Yin, Y.; Liu, P.; Anderson, R.G.; Sampson, N.S. Construction of a catalytically inactive cholesterol oxidase mutant: investigation of the interplay between active site-residues glutamate 361 and histidine 447 (2002), Arch. Biochem. Biophys., 402, 235-242.
[Rhee 2002] Rhee, C.H.; Kim, K.P.; Park, H.D. Two novel extracellular cholesterol oxidases of Bacillus sp. isolated from fermented flatfish (2002), Biotechnol. Lett., 24, 1385-1389.
[Sojo 2002] Sojo, M.M.; Bru, R.R.; Garcia-Carmona, F.F. Rhodococcus erythropolis ATCC 25544 as a suitable source of cholesterol oxidase: cell-linked and extracellular enzyme synthesis, purification and concentration (2002), BMC Biotechnol., 2, 3.
[Fujishiro 2002] Fujishiro, K.; Uchida, H.; Shimokawa, K.; Nakano, M.; Sano, F.; Ohta, T.; Kayahara, N.; Aisaka, K.; Uwajima, T. Purification and properties of a new Brevibacterium sterolicum cholesterol oxidase produced by E. coli MM294/pnH10 (2002), FEMS Microbiol. Lett., 215, 243-248.
[Isobe 2003a] Isobe, K.; Shoji, K.; Nakanishi, Y.; Yokoe, M.; Wakao, N. Purification and some properties of cholesterol oxidase stable in detergents from gamma-Proteobacterium Y-134 (2003), J. Biosci. Bioeng., 95, 257-263.
[Isobe 2003b] Isobe, K.; Mori, N.; Wakao, N. The second cholesterol oxidase produced by gamma-Proteobacterium Y-134 (2003), J. Biosci. Bioeng., 96, 257-261.
[Toyama 2002] Toyama, M.; Yamashita, M.; Yoneda, M.; Zaborowski, A.; Nagato, M.; Ono, H.; Hirayama, N.; Murooka, Y. Alteration of substrate specificity of cholesterol oxidase from Streptomyces sp. by site-directed mutagenesis (2002), Protein Eng., 15, 477-484.
[Basu 2006] Basu, A.K.; Chattopadhyay, P.; Roychoudhuri, U.; Chakraborty, R. Development of cholesterol biosensor based on immobilized cholesterol esterase and cholesterol oxidase on oxygen electrode for the determination of total cholesterol in food samples (2006), Bioelectrochemistry, 70, 375-379.
[Caldinelli 2005] Caldinelli, L.; Iametti, S.; Barbiroli, A.; Bonomi, F.; Fessas, D.; Molla, G.; Pilone, M.S.; Pollegioni, L. Dissecting the structural determinants of the stability of cholesterol oxidase containing covalently bound flavin (2005), J. Biol. Chem., 280, 22572-22581.
[Mahmoud 2007] Mahmoud, A.E.; Abdou, H.M.; Jwanny, E.W. Extracellular Pleurotus ostreatus cholesterol oxidase. Purification and characterization (2007), Adv. Food Sci., 29, 12-20.
[Doukyu 2008] Doukyu, N.; Shibata, K.; Ogino, H.; Sagermann, M. Purification and characterization of Chromobacterium sp. DS-1 cholesterol oxidase with thermal, organic solvent, and detergent tolerance (2008), Appl. Microbiol. Biotechnol., 80, 59-70.
[Chen 2008] Chen, L.; Lyubimov, A.Y.; Brammer, L.; Vrielink, A.; Sampson, N.S. The binding and release of oxygen and hydrogen peroxide are directed by a hydrophobic tunnel in cholesterol oxidase (2008), Biochemistry, 47, 5368-5377.
[Mendes 2007] Mendes, M.V.; Recio, E.; Anton, N.; Guerra, S.M.; Santos-Aberturas, J.; Martin, J.F.; Aparicio, J.F. Cholesterol oxidases act as signaling proteins for the biosynthesis of the polyene macrolide pimaricin (2007), Chem. Biol., 14, 279-290.
[Piubelli 2008] Piubelli, L.; Pedotti, M.; Molla, G.; Feindler-Boeckh, S.; Ghisla, S.; Pilone, M.S.; Pollegioni, L. On the oxygen reactivity of flavoprotein oxidases: An oxygen access tunnel and gate in Brevibacterium sterolicum cholesterol oxidase (2008), J. Biol. Chem., 283, 24738-24747.
[Aparicio 2008] Aparicio, J.F.; Martin, J.F. Microbial cholesterol oxidases: bioconversion enzymes or signal proteins? (2008), Mol. Biosyst., 4, 804-809.
[Caldinelli 2008] Caldinelli, L.; Iametti, S.; Barbiroli, A.; Fessas, D.; Bonomi, F.; Piubelli, L.; Molla, G.; Pollegioni, L. Relevance of the flavin binding to the stability and folding of engineered cholesterol oxidase containing noncovalently bound FAD (2008), Protein Sci., 17, 409-419.
[Pollegioni 2009] Pollegioni, L.; Piubelli, L.; Molla, G. Cholesterol oxidase: biotechnological applications (2009), FEBS J., 276, 6857-6870.
[Doukyu 2009] Doukyu, N. Characteristics and biotechnological applications of microbial cholesterol oxidases (2009), Appl. Microbiol. Biotechnol., 83, 825-837.
[Fernandez de Las Heras 2011] Fernandez de Las Heras, L.; Mascaraque, V.; Garcia Fernandez, E.; Navarro-Llorens, J.M.; Perera, J.; Drzyzga, O. ChoG is the main inducible extracellular cholesterol oxidase of Rhodococcus sp. strain CECT3014 (2011), Microbiol. Res., 166, 403-418.
[Xin 2011] Xin, Y.; Yang, H.; Xia, X.; Zhang, L.; Zhang, Y.; Tong, Y.; Chen, Y.; Wang, W. Expression and comparison of recombinant cholesterol oxidases (COD) in Escherichia coli with native cholesterol oxidase expressed in Brevibacterium sp (2011), Afr. J. Biotechnol., 10, 14968-14976.
[Praveen 2011] Praveen, V.; Srivastava, A.; Tripathi, C.K. Purification and characterization of the enzyme cholesterol oxidase from a new isolate of Streptomyces sp. (2011), Appl. Biochem. Biotechnol., 165, 1414-1426.
[Kojima 2013] Kojima, K.; Kobayashi, T.; Tsugawa, W.; Ferri, S.; Sode, K. Mutational analysis of the oxygen-binding site of cholesterol oxidase and its impact on dye-mediated dehydrogenase activity (2013), J. Mol. Catal. B, 88, 41-46.
[Yao 2013] Yao, K.; Wang, F.; Zhang, H.; Wei, D. Identification and engineering of cholesterol oxidases involved in the initial step of sterols catabolism in Mycobacterium neoaurum (2013), Metab. Eng., 15, 75-87.
[Lin 2010] Lin, Y.; Fu, J.; Song, X. Purification and characterization of an extracellular cholesterol oxidase from a Bordetella species (2010), Process Biochem., 45, 1563-1569.
[Niwas 2013] Niwas, R.; Singh, V.; Singh, R.; Tripathi, D.; Tripathi, C.K. Production, purification and characterization of cholesterol oxidase from a newly isolated Streptomyces sp. (2013), World J. Microbiol. Biotechnol., 29, 2077-2085.
[Golden 2014] Golden, E.; Karton, A.; Vrielink, A. High-resolution structures of cholesterol oxidase in the reduced state provide insights into redox stabilization (2014), Acta Crystallogr. Sect. D, 70, 3155-3166 .
[Kumari 2016] Kumari, L.; Kanwar, S.S. Purification and characterization of an extracellular cholesterol oxidase of Bacillus subtilis isolated from Tiger excreta (2016), Appl. Biochem. Biotechnol., 178, 353-367 .
[Reiss 2014] Reiss, R.; Faccio, G.; Thoeny-Meyer, L.; Richter, M. Cloning, expression and biochemical characterization of the cholesterol oxidase CgChoA from Chryseobacterium gleum (2014), BMC Biotechnol., 14, 46 .
[Yehia 2015] Yehia, H.M.; Hassanein, W.A.; Ibraheim, S.M. Purification and characterisation of the extracellular cholesterol oxidase enzyme from Enterococcus hirae (2015), BMC Microbiol., 15, 178 .
[Liu 2014] Liu, J.; Xian, G.; Li, M.; Zhang, Y.; Yang, M.; Yu, Y.; Lv, H.; Xuan, S.; Lin, Y.; Gao, L. Cholesterol oxidase from Bordetella species promotes irreversible cell apoptosis in lung adenocarcinoma by cholesterol oxidation (2014), Cell Death Dis., 5, e1372 .
[Kaur 2015] Kaur, S.; Kaur, H.; Prasad, B.; Prasher, M. Production and optimization of cholesterol oxidase from Rhodococcus species (2015), Int. J. Pharm. Pharm. Sci., 7, 265-268 .
[Niwas 2014] Niwas, R.; Singh, V.; Singh, R.; Pant, G.; Mitra, K.; Tripathi, C.K. Cholesterol oxidase production from entrapped cells of Streptomyces sp. (2014), J. Basic Microbiol., 54, 1233-1239 .
[Doukyu 2015] Doukyu, N.; Nihei, S. Cholesterol oxidase with high catalytic activity from Pseudomonas aeruginosa Screening, molecular genetic analysis, expression and characterization (2015), J. Biosci. Bioeng., 120, 24-30 .
[Shao 2015] Shao, M.; Rao, Z.; Zhang, X.; Xu, M.; Yang, T.; Li, H.; Xu, Z.; Yang, S. Bioconversion of cholesterol to 4-cholesten-3-one by recombinant Bacillus subtilis expressing choM gene encoding cholesterol oxidase from Mycobacterium neoaurum JC-12 (2015), J. Chem. Technol. Biotechnol., 90, 1811-1820 .
[Pathak 2015] Pathak, L.; Singh, V.; Niwas, R.; Osama, K.; Khan, S.; Haque, S.; Tripathi, C.K.; Mishra, B.N. Artificial intelligence versus statistical modeling and optimization of cholesterol oxidase production by using Streptomyces sp. (2015), PLoS ONE, 10, e0137268 .
[Klink 2013] Klink, M.; Brzezinska, M.; Szulc, I.; Brzostek, A.; Kielbik, M.; Sulowska, Z.; Dziadek, J. Cholesterol oxidase is indispensable in the pathogenesis of Mycobacterium tuberculosis (2013), PLoS ONE, 8, e73333 .
[Kasabe 2015] Kasabe, P.J.; Mali, G.T.; Dandge, P.B. Assessment of alkaline cholesterol oxidase purified from Rhodococcus sp. PKPD-CL for its halo tolerance, detergent and organic solvent stability (2015), Protein Expr. Purif., 116, 30-41 .
[Gadbery 2018] Gadbery, J.E.; Sampson, N.S. Use of an isotope-coded mass tag (ICMT) method to determine the orientation of cholesterol oxidase on model membranes (2018), Biochemistry, 57, 5370-5378 .
[Wali 2019] Wali, H.; Rehman, F.U.; Umar, A.; Ahmed, S. Cholesterol degradation and production of extracellular cholesterol oxidase from Bacillus pumilus W1 and Serratia marcescens W8 (2019), BioMed Res. Int., 2019, 1359528 .
[El-Naggar 2017] El-Naggar, N.E.; Deraz, S.F.; Soliman, H.M.; El-Deeb, N.M.; El-Shweihy, N.M. Purification, characterization and amino acid content of cholesterol oxidase produced by Streptomyces aegyptia NEAE 102 (2017), BMC Microbiol., 17, 76 .
[Szulc-Kielbik 2020] Szulc-Kielbik, I.; Brzostek, A.; Gatkowska, J.; Kielbik, M.; Klink, M. Determination of in vitro and in vivo immune response to recombinant cholesterol oxidase from Mycobacterium tuberculosis (2020), Immunol. Lett., 228, 103-111 .
[Devi 2020] Devi, S.; Sharma, B.; Kumar, R.; Singh Kanwar, S. Purification, characterization, and biological cytotoxic activity of the extracellular cholesterol oxidase produced by Castellaniella sp. COX (2020), J. Basic Microbiol., 60, 253-267 .
[Chernov 2017] Chernov, K.G.; Neuvonen, M.; Brock, I.; Ikonen, E.; Verkhusha, V.V. Introducing inducible fluorescent split cholesterol oxidase to mammalian cells (2017), J. Biol. Chem., 292, 8811-8822 .
[Szulc-Kielbik 2019] Szulc-Kielbik, I.; Kielbik, M.; Przygodzka, P.; Brzostek, A.; Dziadek, J.; Klink, M. Mycobacterium tuberculosis requires cholesterol oxidase to disrupt TLR2 signalling in human macrophages (2019), Mediators Inflamm., 2019, 2373791 .
[Alapati 2020] Alapati, K.; Handanahal, S. Characterization of cholesterol oxidase from a marine Streptomyces sp. and its cytotoxicity (2020), Process Biochem., 89, 175-185 .
[Qin 2017b] Qin, H.M.; Zhu, Z.; Ma, Z.; Xu, P.; Guo, Q.; Li, S.; Wang, J.W.; Mao, S.; Liu, F.; Lu, F. Rational design of cholesterol oxidase for efficient bioresolution of cholestane skeleton substrates (2017), Sci. Rep., 7, 16375 .
[Yu 2017] Yu, L.J.; Golden, E.; Chen, N.; Zhao, Y.; Vrielink, A.; Karton, A. Computational insights for the hydride transfer and distinctive roles of key residues in cholesterol oxidase (2017), Sci. Rep., 7, 17265 .
[Srivastava 2018] Srivastava, A.; Singh, V.; Haque, S.; Pandey, S.; Mishra, M.; Jawed, A.; Shukla, P.K.; Singh, P.K.; Tripathi, C.K.M. Response surface methodology-genetic algorithm based medium optimization, purification, and characterization of cholesterol oxidase from Streptomyces rimosus (2018), Sci. Rep., 8, 10913 .